Histone mRNA degradation

Organism: Plasmodium falciparum 3D7
Source: Malaria Parasite Metabolic Pathways (MPMP)

Category: Genetic Information Processing > Transcription - RNA modification and degradation

Roles in the map and the genes that fill them:
- 5'-3' exonuclease, putative (EC 3.1.16.1): PF3D7_0203900
- DCP1/2: PF3D7_1032100 (mRNA-decapping enzyme subunit 1, putative); PF3D7_1308900 (mRNA-decapping enzyme 2, putative)
- eIF4E: PF3D7_0315100 (eukaryotic translation initiation factor 4E)
- eIF4G: PF3D7_1312900 (eukaryotic translation initation factor 4 gamma)
- eRF1: PF3D7_1123400 (eukaryotic peptide chain release factor GTP-binding subunit, putative, erf3); PF3D7_1357000 (elongation factor 1-alpha); PF3D7_1357100 (elongation factor 1-alpha)
- eRF3 (EC 3.1.1.29): PF3D7_0212300 (eukaryotic peptide chain release factor subunit 1, putative; ERF1)
- Lsm 1-7: PF3D7_0520300 (U6 snRNA-associated Sm-like protein LSm2, putative); PF3D7_0819900 (U6 snRNA-associated Sm-like protein LSm3, putative); PF3D7_1107000 (U6 snRNA-associated Sm-like protein LSm4, putative); PF3D7_1124400 (U6 snRNA-associated Sm-like protein LSm1, putative); PF3D7_1209200 (U6 snRNA-associated Sm-like protein LSm7, putative); PF3D7_1325000 (U6 snRNA-associated Sm-like protein LSm6, putative); PF3D7_1443300 (U6 snRNA-associated Sm-like protein LSm5, putative)
- nucleotidyltransferase, putative: PF3D7_1015500
- SLBP: PF3D7_0519000 (histone RNA hairpin-binding protein, putative)
- Upf1: PF3D7_1005500 (regulator of nonsense transcripts 1, putative)
- Xrn1 (EC 3.1.11.-): PF3D7_0204600 (5'-3' exonuclease, putative)
